1'-hydroxysafrole
Homo sapiens, Comparative Toxicogenomics Database, MeSH C012376

Interactions in context:
- [CYP2D6 protein results in increased metabolism of Safrole] which results in increased abundance of 1'-hydroxysafrole (PMID 20507880)
